Caption: Metabolic pathways of Brucella. Major metabolic pathways of Brucella and examples of substrates fueling this metabolic network, as described in . The pentose phosphate pathway (PPP), the Embden-Meyer-Parnas (EMP) pathway, the tricarboxylic acid (TCA) cycle, and the urea cycle (UC) are conserved in Brucella. Only a subset of Brucella species harbor an active Entner-Doudoroff pathway (EDP) that correlates with an active phosphogluconate dehydratase (Edd) enzyme converting gluconate-6-phosphate into 2-dehydro-3-deoxy-6-phospho-D-gluconate. Solid lines represent direct substrate conversion by a single enzymatic reaction, whereas dashed lines illustrate multistep conversions of substrates with the involvement of several, subsequent enzymatic reactions. Transporters involved in translocation of indicated substrates from the periplasm across the inner membrane (IM) into the cytoplasm of Brucella are displayed schematically. Acetyl-CoA—acetyl coenzyme A; GABA—gamma-aminobutyric acid; CO2—carbon dioxide; HCO3−—bicarbonate; H2S—hydrogen sulfide; NADP—Nicotinamide adenine dinucleotide phosphate; NH3—ammonia; SO42−—sulfate. Created with BioRender.com.
Paper: The Retrospective on Atypical Brucella Species Leads to Novel Definitions. Alessandra Occhialini, et al. Microorganisms. 2022 Apr;10(4):813. PMC9025488, F4
Pathway figure: Retrospective on Atypical Brucella Species Leads to Novel Definitions
